Probable mannosyltransferase KTR2 (KTR2, YKR061W, UniProt P33550)

Organism: Saccharomyces cerevisiae S288C
EC: 2.4.1.-
Location: Golgi apparatus membrane; Single-pass type II membrane protein
General function: Involved in mannosyltransferase activity
Specific function: Involved in N-linked glycosylation

Pathways:
N-Glycan biosynthesis (PW002501); N-Glycan biosynthesis (ec00510)

Reactions:
Beta-1,4-D-Mannosylchitobiosyldiphosphodolichol + Guanosine diphosphate mannose => alpha-D-mannosyl-beta-D-mannosyldiacetylchitobiosyldiphosphodolichol + hydron + Guanosine diphosphate

Metabolites:
Guanosine diphosphate mannose; Guanosine diphosphate; alpha-D-mannosyl-beta-D-mannosyldiacetylchitobiosyldiphosphodolichol; hydron; beta-D-mannosyldiacetylchitobiosyldiphosphodolichol

Gene Ontology:
Component: cell part; membrane
Function: alpha-1,2-mannosyltransferase activity; glycolipid 2-alpha-mannosyltransferase activity; catalytic activity; transferase activity; transferase activity, transferring glycosyl groups; transferase activity, transferring hexosyl groups; mannosyltransferase activity
Process: metabolic process; macromolecule metabolic process; macromolecule modification; protein modification process; protein amino acid glycosylation

References:
PMID 8256512, PMID 8196765